EC 1.5.3.18, L-saccharopine oxidase (SABIO-RK enzyme)
Other names: FAP2; L-saccharopine:oxygen oxidoreductase (L-glutamate forming)
Class: Oxidoreductases > Acting on the CH-NH group of donors > With oxygen as acceptor

Reactions measured:
- H2O + O2 + N6-(L-1,3-Dicarboxypropyl)-L-lysine <-> L-Glutamate + H2O2 + (S)-2-amino-6-oxohexanoate